Peptidoglycan biosynthesis in Mycobacteroides chelonae (Mycobacterium chelonae)

Class: Cell wall biogenesis

Member: UDP-N-acetylglucosamine 1-carboxyvinyltransferase, gene murA, UniProt O32857, EC 2.5.1.7
  phosphoenolpyruvate + UDP-N-acetyl-alpha-D-glucosamine = UDP-N-acetyl-3-O-(1-carboxyvinyl)-alpha-D-glucosamine + phosphate [RHEA:18681]
  Location: Cytoplasm
  Function: Cell wall formation. Adds enolpyruvyl to UDP-N-acetylglucosamine (By similarity).
